lipid II isoglutaminyl synthase (glutamine-hydrolysing)
KEGG ortholog K07009
Symbol: gatD
EC: 6.3.5.13

Reactions catalysed
  ATP + Undecaprenyl-diphospho-N-acetylmuramoyl-(N-acetylglucosamine)-L-alanyl-gamma-D-glutamyl-L-lysyl-D-alanyl-D-alanine + Ammonia <=> ADP + Orthophosphate + Undecaprenyl-diphospho-N-acetylmuramoyl-(N-acetylglucosamine)-L-alanyl-D-isoglutaminyl-L-lysyl-D-alanyl-D-alanine (R05030)

Pathways
  Peptidoglycan biosynthesis (map00550)
  Metabolic pathways (map01100)

Functional classification
  Enzymes > 6. Ligases > 6.3  Forming carbon-nitrogen bonds > 6.3.5  Carbon-nitrogen ligases with glutamine as amido-N-donor > 6.3.5.13  lipid II isoglutaminyl synthase (glutamine-hydrolysing)

Genes in model organisms
  Mycobacterium tuberculosis H37Rv: cobQ2
  Synechocystis sp. PCC 6803: slr1742

Cross-references
  COG: COG3442

References
  Munch D et al. Identification and in vitro analysis of the GatD/MurT enzyme-complex catalyzing lipid II amidation in Staphylococcus aureus. PLoS Pathog 8:e1002509 (2012) doi:10.1371/journal.ppat.1002509
